enviPath rule 1-carboxy-2-unsubstituted Aromatic > Catechol derivative: [#8-]-[#6](=O)-[c:2]1[c:1]([H])[c:8][c:10][c:11][c:9]1>>[#8]([H])-[c:1]1[c:8][c:10][c:11][c:9][c:2]1-[#8]([H])

[#8-]-[#6](=O)-[c:2]1[c:1]([H])[c:8][c:10][c:11][c:9]1
[#8]([H])-[c:1]1[c:8][c:10][c:11][c:9][c:2]1-[#8]([H])